# type III secretion protein Q
KEGG ortholog K03225
Symbol: yscQ, sctQ, hrcQ, ssaQ, spaO

Pathways:
  Bacterial secretion system (map03070)

Modules:
  EHEC/EPEC pathogenicity signature, T3SS and effectors (M00542)
  Xanthomonas spp. pathogenicity signature, T3SS and effectors (M00660)

Functional classification:
  KEGG Orthology (KO) > Brite Hierarchies > Protein families: signaling and cellular processes > Secretion system
  Secretion system > Type III secretion system > Type III secretion core apparatus

Genes in model organisms:
  Pseudomonas aeruginosa PAO1: pscQ

Cross-references:
  COG: COG1886
  TC: 3.A.6.1

References:
  Lorenz C et al. HrcQ provides a docking site for early and late type III secretion substrates from Xanthomonas. PLoS One 7:e51063 (2012) doi:10.1371/journal.pone.0051063
  Bergman T et al. The lcrB (yscN/U) gene cluster of Yersinia pseudotuberculosis is involved in Yop secretion and shows high homology to the spa gene clusters of Shigella flexneri and Salmonella typhimurium. J Bacteriol 176:2619-26 (1994) PMID:8169210
